6 reactions in ModelSEED biochemistry, ordered through shared intermediates.

1. Palmitate:CoA ligase (AMP-forming) (rxn00947): ATP + CoA + Palmitate <=> PPi + AMP + Palmitoyl-CoA. EC 6.2.1.3; dG'0 -3.2 +/- 1.6 kcal/mol (dGPredictor)
2. R07758 (rxn07572): H+ + Malonyl-CoA + Palmitoyl-CoA <=> CoA + CO2 + 3-Oxostearoyl-CoA. EC 2.3.1.-, 2.3.1.199
3. 3-oxo-stearoyl-CoA-reductase (rxn23530): NADP + (3R)-3-hydroxy-stearoyl-CoA <=> NADPH + H+ + 3-Oxostearoyl-CoA. EC 1.1.1.-; dG'0 6.3 +/- 0.3 kcal/mol (eQuilibrator)
4. 3-hydroxystearoyl-dehydratase (rxn24391): (3R)-3-hydroxy-stearoyl-CoA <=> H2O + (2E)-Octadecenoyl-CoA. EC 4.2.1.-, 4.2.1.119; dG'0 0.6 +/- 0.4 kcal/mol (eQuilibrator)
5. R07761 (rxn07575): NADPH + H+ + (2E)-Octadecenoyl-CoA => NADP + strcoa. EC 1.3.1.-, 1.3.1.38, 1.3.1.93; dG'0 -15.5 +/- 0.4 kcal/mol (eQuilibrator)
6. Stearoyl-CoA hydrolase (rxn08444): H2O + strcoa => CoA + H+ + ocdca. EC 3.1.2.2; dG'0 -6.7 +/- 1.5 kcal/mol (dGPredictor)

The MetaCyc pathway above is stearate biosynthesis I (animals and fungi).
Classes: Stearate Biosynthesis; Fatty Acid Biosynthesis; Fatty Acid and Lipid Biosynthesis